2-(N-(7-nitrobenz-2-oxa-1,3-diazol-4-yl)amino)-2-deoxyglucose
Homo sapiens, Comparative Toxicogenomics Database, MeSH C098340

Interactions in context:
- INS protein results in decreased uptake of 2-(N-(7-nitrobenz-2-oxa-1,3-diazol-4-yl)amino)-2-deoxyglucose (PMID 36764371)
- Metformin inhibits the reaction [INS protein results in decreased uptake of 2-(N-(7-nitrobenz-2-oxa-1,3-diazol-4-yl)amino)-2-deoxyglucose] (PMID 36764371)
- Vanillic Acid inhibits the reaction [INS protein results in decreased uptake of 2-(N-(7-nitrobenz-2-oxa-1,3-diazol-4-yl)amino)-2-deoxyglucose] (PMID 36764371)
- 4-phenylbutyric acid inhibits the reaction [Palmitic Acid inhibits the reaction [INS1 protein results in increased uptake of 2-(N-(7-nitrobenz-2-oxa-1,3-diazol-4-yl)amino)-2-deoxyglucose]] (PMID 32283200)
- bafilomycin A1 promotes the reaction [Palmitic Acid inhibits the reaction [INS1 protein results in increased uptake of 2-(N-(7-nitrobenz-2-oxa-1,3-diazol-4-yl)amino)-2-deoxyglucose]] (PMID 32283200)
- ferric ammonium citrate inhibits the reaction [Palmitic Acid inhibits the reaction [INS1 protein results in increased uptake of 2-(N-(7-nitrobenz-2-oxa-1,3-diazol-4-yl)amino)-2-deoxyglucose]] (PMID 32283200)
- INS1 protein results in increased uptake of 2-(N-(7-nitrobenz-2-oxa-1,3-diazol-4-yl)amino)-2-deoxyglucose (PMID 32283200)
- NCOA4 protein affects the reaction [Palmitic Acid inhibits the reaction [INS1 protein results in increased uptake of 2-(N-(7-nitrobenz-2-oxa-1,3-diazol-4-yl)amino)-2-deoxyglucose]] (PMID 32283200)
- NCOA4 protein inhibits the reaction [Palmitic Acid inhibits the reaction [INS1 protein results in increased uptake of 2-(N-(7-nitrobenz-2-oxa-1,3-diazol-4-yl)amino)-2-deoxyglucose]] (PMID 32283200)
- Palmitic Acid inhibits the reaction [INS1 protein results in increased uptake of 2-(N-(7-nitrobenz-2-oxa-1,3-diazol-4-yl)amino)-2-deoxyglucose] (PMID 32283200)
- Sirolimus inhibits the reaction [Palmitic Acid inhibits the reaction [INS1 protein results in increased uptake of 2-(N-(7-nitrobenz-2-oxa-1,3-diazol-4-yl)amino)-2-deoxyglucose]] (PMID 32283200)
- STF 083010 inhibits the reaction [Palmitic Acid inhibits the reaction [INS1 protein results in increased uptake of 2-(N-(7-nitrobenz-2-oxa-1,3-diazol-4-yl)amino)-2-deoxyglucose]] (PMID 32283200)
- Thapsigargin inhibits the reaction [ferric ammonium citrate inhibits the reaction [Palmitic Acid inhibits the reaction [INS1 protein results in increased uptake of 2-(N-(7-nitrobenz-2-oxa-1,3-diazol-4-yl)amino)-2-deoxyglucose]]] (PMID 32283200)
- Thapsigargin inhibits the reaction [NCOA4 protein inhibits the reaction [Palmitic Acid inhibits the reaction [INS1 protein results in increased uptake of 2-(N-(7-nitrobenz-2-oxa-1,3-diazol-4-yl)amino)-2-deoxyglucose]]] (PMID 32283200)
- NFE2L2 protein affects the reaction [Resveratrol inhibits the reaction [Pyruvaldehyde results in decreased uptake of 2-(N-(7-nitrobenz-2-oxa-1,3-diazol-4-yl)amino)-2-deoxyglucose]] (PMID 22917016)
- Apigenin inhibits the reaction [SLC2A1 protein results in increased uptake of 2-(N-(7-nitrobenz-2-oxa-1,3-diazol-4-yl)amino)-2-deoxyglucose] (PMID 36870413)
- eupatilin inhibits the reaction [SLC2A1 protein results in increased uptake of 2-(N-(7-nitrobenz-2-oxa-1,3-diazol-4-yl)amino)-2-deoxyglucose] (PMID 36870413)
- hispidulin inhibits the reaction [SLC2A1 protein results in increased uptake of 2-(N-(7-nitrobenz-2-oxa-1,3-diazol-4-yl)amino)-2-deoxyglucose] (PMID 36870413)
- kaempferol inhibits the reaction [SLC2A1 protein results in increased uptake of 2-(N-(7-nitrobenz-2-oxa-1,3-diazol-4-yl)amino)-2-deoxyglucose] (PMID 36870413)
- Luteolin inhibits the reaction [SLC2A1 protein results in increased uptake of 2-(N-(7-nitrobenz-2-oxa-1,3-diazol-4-yl)amino)-2-deoxyglucose] (PMID 36870413)
- nobiletin inhibits the reaction [SLC2A1 protein results in increased uptake of 2-(N-(7-nitrobenz-2-oxa-1,3-diazol-4-yl)amino)-2-deoxyglucose] (PMID 36870413)
- Quercetin inhibits the reaction [SLC2A1 protein results in increased uptake of 2-(N-(7-nitrobenz-2-oxa-1,3-diazol-4-yl)amino)-2-deoxyglucose] (PMID 36870413)
- sinensetin inhibits the reaction [SLC2A1 protein results in increased uptake of 2-(N-(7-nitrobenz-2-oxa-1,3-diazol-4-yl)amino)-2-deoxyglucose] (PMID 36870413)
- SLC2A1 protein results in increased uptake of 2-(N-(7-nitrobenz-2-oxa-1,3-diazol-4-yl)amino)-2-deoxyglucose (PMID 36870413)
- WZB117 inhibits the reaction [SLC2A1 protein results in increased uptake of 2-(N-(7-nitrobenz-2-oxa-1,3-diazol-4-yl)amino)-2-deoxyglucose] (PMID 36870413)

Effects on cell and tissue processes:
- [Palmitic Acid results in decreased cellular metabolic process] which results in decreased uptake of 2-(N-(7-nitrobenz-2-oxa-1,3-diazol-4-yl)amino)-2-deoxyglucose, in Granulosa Cells, Cell Line, Tumor (PMID 40023272)
- [2-(4-morpholinyl)-8-phenyl-4H-1-benzopyran-4-one affects glucose import] which results in decreased uptake of 2-(N-(7-nitrobenz-2-oxa-1,3-diazol-4-yl)amino)-2-deoxyglucose, in Hepatocytes, Cell Line (PMID 35714947)
- 2-(4-morpholinyl)-8-phenyl-4H-1-benzopyran-4-one inhibits the reaction [[Arsenic Trioxide affects glucose import] which results in increased uptake of 2-(N-(7-nitrobenz-2-oxa-1,3-diazol-4-yl)amino)-2-deoxyglucose], in Hepatocytes, Cell Line (PMID 35714947)
- AKT1 protein affects the reaction [[Arsenic Trioxide affects glucose import] which results in increased uptake of 2-(N-(7-nitrobenz-2-oxa-1,3-diazol-4-yl)amino)-2-deoxyglucose], in Hepatocytes, Cell Line (PMID 35714947)
- [Arsenic Trioxide affects glucose import] which results in increased uptake of 2-(N-(7-nitrobenz-2-oxa-1,3-diazol-4-yl)amino)-2-deoxyglucose, in Hepatocytes, Cell Line (PMID 35714947)
- Arsenic Trioxide inhibits the reaction [[2-(4-morpholinyl)-8-phenyl-4H-1-benzopyran-4-one affects glucose import] which results in decreased uptake of 2-(N-(7-nitrobenz-2-oxa-1,3-diazol-4-yl)amino)-2-deoxyglucose], in Hepatocytes, Cell Line (PMID 35714947)
- Arsenic Trioxide inhibits the reaction [[Deoxyglucose affects glucose import] which results in decreased uptake of 2-(N-(7-nitrobenz-2-oxa-1,3-diazol-4-yl)amino)-2-deoxyglucose], in Hepatocytes, Cell Line (PMID 35714947)
- [Asbestos, Crocidolite results in increased glucose import] which results in increased import of 2-(N-(7-nitrobenz-2-oxa-1,3-diazol-4-yl)amino)-2-deoxyglucose, in Bronchi, Epithelial Cells, Cell Line, Transformed (PMID 32006662)
- BAY-876 inhibits the reaction [[Arsenic Trioxide affects glucose import] which results in increased uptake of 2-(N-(7-nitrobenz-2-oxa-1,3-diazol-4-yl)amino)-2-deoxyglucose], in Hepatocytes, Cell Line (PMID 35714947)
- [Deoxyglucose affects glucose import] which results in decreased uptake of 2-(N-(7-nitrobenz-2-oxa-1,3-diazol-4-yl)amino)-2-deoxyglucose, in Hepatocytes, Cell Line (PMID 35714947)
- Deoxyglucose inhibits the reaction [[Arsenic Trioxide affects glucose import] which results in increased uptake of 2-(N-(7-nitrobenz-2-oxa-1,3-diazol-4-yl)amino)-2-deoxyglucose], in Hepatocytes, Cell Line (PMID 35714947)
- [[lead acetate results in increased abundance of Lead] which results in decreased glucose import] which results in decreased uptake of 2-(N-(7-nitrobenz-2-oxa-1,3-diazol-4-yl)amino)-2-deoxyglucose, in Neurons, Cell Line, Tumor (PMID 31874198)
- [myristicin affects glucose import] which results in decreased import of 2-(N-(7-nitrobenz-2-oxa-1,3-diazol-4-yl)amino)-2-deoxyglucose, in MCF-7 Cells (PMID 38779996)
- [[potassium chromate(VI) results in increased abundance of Chromates] which results in increased glucose import] which results in increased uptake of 2-(N-(7-nitrobenz-2-oxa-1,3-diazol-4-yl)amino)-2-deoxyglucose, in Bronchi, Epithelial Cells, Cell Line, Transformed (PMID 32006662)
- [PPIF protein affects glucose import] which affects the uptake of 2-(N-(7-nitrobenz-2-oxa-1,3-diazol-4-yl)amino)-2-deoxyglucose, in Neurons, Cell Line, Tumor (PMID 31874198)
- PPIF protein affects the reaction [[[lead acetate results in increased abundance of Lead] which results in decreased glucose import] which results in decreased uptake of 2-(N-(7-nitrobenz-2-oxa-1,3-diazol-4-yl)amino)-2-deoxyglucose], in Neurons, Cell Line, Tumor (PMID 31874198)
- [[sodium arsenite results in increased abundance of Arsenic] which results in increased glucose import] which results in increased import of 2-(N-(7-nitrobenz-2-oxa-1,3-diazol-4-yl)amino)-2-deoxyglucose, in Bronchi, Epithelial Cells, Cell Line, Transformed (PMID 32006662)
- [Tamoxifen affects glucose import] which results in decreased import of 2-(N-(7-nitrobenz-2-oxa-1,3-diazol-4-yl)amino)-2-deoxyglucose, in MCF-7 Cells (PMID 38779996)
- [warangalone analog affects glucose import] which results in decreased uptake of 2-(N-(7-nitrobenz-2-oxa-1,3-diazol-4-yl)amino)-2-deoxyglucose, in A549 Cells (PMID 31054290)
- Metformin inhibits the reaction [[Oleic Acid affects glucose metabolic process] which results in decreased uptake of 2-(N-(7-nitrobenz-2-oxa-1,3-diazol-4-yl)amino)-2-deoxyglucose], in Hep G2 Cells (PMID 36592823)
- [Oleic Acid affects glucose metabolic process] which results in decreased uptake of 2-(N-(7-nitrobenz-2-oxa-1,3-diazol-4-yl)amino)-2-deoxyglucose, in Hep G2 Cells (PMID 36592823)
- qidan inhibits the reaction [[Oleic Acid affects glucose metabolic process] which results in decreased uptake of 2-(N-(7-nitrobenz-2-oxa-1,3-diazol-4-yl)amino)-2-deoxyglucose], in Hep G2 Cells (PMID 36592823)
